CHD1 (SGD:S000000966)
Organism: Saccharomyces cerevisiae S288C
Type: Gene Ontology causal activity model

Annotated activities:
- CHD1 has ATP-dependent activity, acting on DNA [direct assay: PMID 10811623]
- CHD1 has ATP-dependent chromatin remodeler activity [direct assay: PMID 10811623]
- CHD1 has DNA binding [direct assay: PMID 21623345]
- CHD1 has chromatin DNA binding [direct assay: PMID 12682017]
- CHD1 has histone H3K4me3 reader activity [direct assay: PMID 15647753]
- CHD1 acts in regulation of chromatin organization [mutant phenotype: PMID 22922743]
- CHD1 acts in nucleosome organization [mutant phenotype: PMID 10811623]
- CHD1 acts in transcription elongation by RNA polymerase II [physical interaction: PMID 12682017]
- CHD1 acts in negative regulation of DNA-templated DNA replication [genetic interaction: PMID 18245327]
- CHD1 acts in termination of RNA polymerase I transcription [genetic interaction: PMID 17259992]
- CHD1 acts in chromatin remodeling [direct assay: PMID 10811623]
- CHD1 acts in regulation of transcriptional start site selection at RNA polymerase II promoter [genetic interaction: PMID 19948887]
- CHD1 acts in termination of RNA polymerase II transcription [genetic interaction: PMID 12504018]
- CHD1 acts in sister chromatid cohesion [mutant phenotype: PMID 31222142]
- CHD1 has nucleosome array spacer activity [mutant phenotype: PMID 26861626]
- CHD1 has rDNA binding [direct assay: PMID 17259992]
- CHD1 has transcription cis-regulatory region binding [direct assay: PMID 23468649]
Other statements:
- CHD1 (located in chromatin) [direct assay: PMID 12682017]
- CHD1 (located in mitochondrion) [high throughput direct assay: PMID 16823961]
- CHD1 (located in nucleolar chromatin) [direct assay: PMID 17259992]
- CHD1 (part of SAGA complex) [direct assay: PMID 15647753]
- CHD1 (part of SLIK (SAGA-like) complex) [direct assay: PMID 15647753]